Pathway: glyoxylate cycle
Organism: Solanum lycopersicum (Tomato) (Lycopersicon esculentum)

Class: Carbohydrate metabolism

Sub-pathway: (S)-malate from isocitrate
Step 1 of 2: Isocitrate lyase, UniProt P49297, EC 4.1.3.1
  D-threo-isocitrate = glyoxylate + succinate [RHEA:13245]
  Cofactors: Mg(2+)
  Location: Glyoxysome
  Evidence for the pathway: by similarity
